Pentose phosphate pathway in Escherichia coli O6:K15:H31 (strain 536 / UPEC)

Class: Carbohydrate degradation

Sub-pathway: D-ribose 5-phosphate from D-ribulose 5-phosphate (non-oxidative stage)
Step 1 of 1: Ribose-5-phosphate isomerase A, gene rpiA (ECP_2906), UniProt Q0TDT9, EC 5.3.1.6
  aldehydo-D-ribose 5-phosphate = D-ribulose 5-phosphate [RHEA:14657]
  Function: Catalyzes the reversible conversion of ribose-5-phosphate to ribulose 5-phosphate.
  Evidence for the pathway: by sequence model

Sub-pathway: D-ribulose 5-phosphate from D-glucose 6-phosphate (oxidative stage)
Step 2 of 3: 6-phosphogluconolactonase, gene pgl (ECP_0779), UniProt Q0TJT3, EC 3.1.1.31
  6-phospho-D-glucono-1,5-lactone + H2O = 6-phospho-D-gluconate + H(+) [RHEA:12556]
  Evidence for the pathway: by sequence model
